CHONDROITIN SULFATE DEGRADATION in Cricetulus griseus
Subsystem of iCHOv1, a genome-scale metabolic model of Cricetulus griseus. It holds 36 reactions and 12 genes.

1. Chondroitin sulfate A proteoglycan protease, lysosome (endosome) (CSAPASEly)
   Chondroitin sulfate A (GalNAc4S-GlcA) proteoglycan + H2O => Protein-linked serine residue (glycosaminoglycan attachment site) + Chondroitin sulfate A (GalNAc4S-GlcA), free chain  (lysosome)
   MetaNetX MNXR96921

2. N-acetylgalactosamine-4-sulfatase, lysosomal (S4TASE1ly)
   Chondroitin sulfate A (GalNAc4S-GlcA), free chain + H2O <=> Chondroitin sulfate A (GalNAc4S-GlcA), degradation product 1 + H+ + Sulfate  (lysosome)
   Genes: Arsb
   MetaNetX MNXR104179

3. Beta-N-acetylhexosaminidase, lysosomal (NACHEX1ly)
   Chondroitin sulfate A (GalNAc4S-GlcA), degradation product 1 + H2O => N-Acetyl-D-galactosamine + Chondroitin sulfate A (GalNAc4S-GlcA), degradation product 2  (lysosome)
   Genes: (Hexa and (LOC100756663 or LOC100756951 or LOC100766960)) or Hexa or LOC100756663 or LOC100756951 or LOC100766960
   MetaNetX MNXR101819

4. Beta-glucuronidase, lysosomal (GLCAASE4ly)
   Chondroitin sulfate A (GalNAc4S-GlcA), degradation product 2 + H2O => Chondroitin sulfate A (GalNAc4S-GlcA), degradation product 3 + D-Glucuronate  (lysosome)
   Genes: Gusb
   MetaNetX MNXR100158

5. N-acetylgalactosamine-4-sulfatase, lysosomal (S4TASE2ly)
   Chondroitin sulfate A (GalNAc4S-GlcA), degradation product 3 + H2O <=> Chondroitin sulfate A (GalNAc4S-GlcA), degradation product 4 + H+ + Sulfate  (lysosome)
   Genes: Arsb
   MetaNetX MNXR104180

6. Beta-N-acetylhexosaminidase, lysosomal (NACHEX2ly)
   Chondroitin sulfate A (GalNAc4S-GlcA), degradation product 4 + H2O => N-Acetyl-D-galactosamine + Chondroitin sulfate A (GalNAc4S-GlcA), degradation product 5  (lysosome)
   Genes: (Hexa and (LOC100756663 or LOC100756951 or LOC100766960)) or Hexa or LOC100756663 or LOC100756951 or LOC100766960
   MetaNetX MNXR101828

7. Degradation of proteoglycan linkage region, lysosomal (LINKDEG2ly)
   Chondroitin sulfate A (GalNAc4S-GlcA), degradation product 5 + 4 H2O => 2 D-Galactose + D-Glucuronate + H+ + Sulfate + D-Xylose  (lysosome)
   MetaNetX MNXR101072

8. N-acetylgalactosamine-4-sulfatase, lysosomal (S4TASE3ly)
   Chondroitin sulfate B / dermatan sulfate (IdoA2S-GalNAc4S), free chain + H2O <=> Chondroitin sulfate B / dermatan sulfate (IdoA2S-GalNAc4S), degradation product 1 + H+ + Sulfate  (lysosome)
   Genes: Arsb
   MetaNetX MNXR104181

9. Beta-N-acetylhexosaminidase, lysosomal (NACHEX3ly)
   Chondroitin sulfate B / dermatan sulfate (IdoA2S-GalNAc4S), degradation product 1 + H2O => N-Acetyl-D-galactosamine + Chondroitin sulfate B / dermatan sulfate (IdoA2S-GalNAc4S), degradation product 2  (lysosome)
   Genes: (Hexa and (LOC100756663 or LOC100756951 or LOC100766960)) or Hexa or LOC100756663 or LOC100756951 or LOC100766960
   MetaNetX MNXR101829

10. Iduronate-2-sulfatase, lysosomal (S2TASE3ly)
   Chondroitin sulfate B / dermatan sulfate (IdoA2S-GalNAc4S), degradation product 2 + H2O => Chondroitin sulfate B / dermatan sulfate (IdoA2S-GalNAc4S), degradation product 3 + H+ + Sulfate  (lysosome)
   Genes: Ids
   MetaNetX MNXR104161

11. Alpha-L-iduronidase, lysosomal (IDOAASE4ly)
   Chondroitin sulfate B / dermatan sulfate (IdoA2S-GalNAc4S), degradation product 3 + H2O => Chondroitin sulfate A (GalNAc4S-GlcA), degradation product 3 + L-Iduronate  (lysosome)
   Genes: Idua
   MetaNetX MNXR100800

12. N-acetylgalactosamine-6-sulfatase, lysosomal (S6TASE8ly)
   Chondroitin sulfate E (GalNAc4,6diS-GlcA), degradation product 1 + H2O <=> Chondroitin sulfate E (GalNAc4,6diS-GlcA), degradation product 2 + H+ + Sulfate  (lysosome)
   Genes: Ctsa and Glb1 and Galns and Neu1
   MetaNetX MNXR104233

13. Beta-N-acetylhexosaminidase, lysosomal (NACHEX8ly)
   Chondroitin sulfate E (GalNAc4,6diS-GlcA), degradation product 2 + H2O => N-Acetyl-D-galactosamine + Chondroitin sulfate E (GalNAc4,6diS-GlcA), degradation product 3  (lysosome)
   Genes: (Hexa and (LOC100756663 or LOC100756951 or LOC100766960)) or Hexa or LOC100756663 or LOC100756951 or LOC100766960
   MetaNetX MNXR101834

14. Beta-glucuronidase, lysosomal (GLCAASE7ly)
   Chondroitin sulfate E (GalNAc4,6diS-GlcA), degradation product 3 + H2O => Chondroitin sulfate E (GalNAc4,6diS-GlcA), degradation product 4 + D-Glucuronate  (lysosome)
   Genes: Gusb
   MetaNetX MNXR100161

15. N-acetylgalactosamine-4-sulfatase, lysosomal (S4TASE5ly)
   Chondroitin sulfate E (GalNAc4,6diS-GlcA), degradation product 4 + H2O <=> Chondroitin sulfate E (GalNAc4,6diS-GlcA), degradation product 5 + H+ + Sulfate  (lysosome)
   Genes: Arsb
   MetaNetX MNXR104183

16. N-acetylgalactosamine-6-sulfatase, lysosomal (S6TASE9ly)
   Chondroitin sulfate E (GalNAc4,6diS-GlcA), degradation product 5 + H2O <=> Chondroitin sulfate E (GalNAc4,6diS-GlcA), degradation product 6 + H+ + Sulfate  (lysosome)
   Genes: Ctsa and Glb1 and Galns and Neu1
   MetaNetX MNXR104234

17. Beta-N-acetylhexosaminidase, lysosomal (NACHEX9ly)
   Chondroitin sulfate E (GalNAc4,6diS-GlcA), degradation product 6 + H2O => N-Acetyl-D-galactosamine + Chondroitin sulfate E (GalNAc4,6diS-GlcA), degradation product 7  (lysosome)
   Genes: (Hexa and (LOC100756663 or LOC100756951 or LOC100766960)) or Hexa or LOC100756663 or LOC100756951 or LOC100766960
   MetaNetX MNXR101835

18. Degradation of proteoglycan linkage region, lysosomal (LINKDEG4ly)
   Chondroitin sulfate E (GalNAc4,6diS-GlcA), degradation product 7 + 5 H2O => 2 D-Galactose + D-Glucuronate + 2 H+ + 2 Sulfate + D-Xylose  (lysosome)
   MetaNetX MNXR101074

19. N-acetylgalactosamine-4-sulfatase, lysosomal (S4TASE4ly)
   Chondroitin sulfate E (GalNAc4,6diS-GlcA), free chain + H2O <=> Chondroitin sulfate E (GalNAc4,6diS-GlcA), degradation product 1 + H+ + Sulfate  (lysosome)
   Genes: Arsb
   MetaNetX MNXR104182

20. N-acetylgalactosamine-6-sulfatase, lysosomal (S6TASE4ly)
   Chondroitin sulfate C (GalNAc6S-GlcA), free chain + H2O <=> Chondroitin sulfate C (GalNAc6S-GlcA), degradation product 1 + H+ + Sulfate  (lysosome)
   Genes: Ctsa and Glb1 and Galns and Neu1
   MetaNetX MNXR104229

21. Beta-N-acetylhexosaminidase, lysosomal (NACHEX4ly)
   Chondroitin sulfate C (GalNAc6S-GlcA), degradation product 1 + H2O => N-Acetyl-D-galactosamine + Chondroitin sulfate C (GalNAc6S-GlcA), degradation product 2  (lysosome)
   Genes: (Hexa and (LOC100756663 or LOC100756951 or LOC100766960)) or Hexa or LOC100756663 or LOC100756951 or LOC100766960
   MetaNetX MNXR101830

22. Beta-glucuronidase, lysosomal (GLCAASE5ly)
   Chondroitin sulfate C (GalNAc6S-GlcA), degradation product 2 + H2O => Chondroitin sulfate C (GalNAc6S-GlcA), degradation product 3 + D-Glucuronate  (lysosome)
   Genes: Gusb
   MetaNetX MNXR100159

23. N-acetylgalactosamine-6-sulfatase, lysosomal (S6TASE5ly)
   Chondroitin sulfate C (GalNAc6S-GlcA), degradation product 3 + H2O <=> Chondroitin sulfate C (GalNAc6S-GlcA), degradation product 4 + H+ + Sulfate  (lysosome)
   Genes: Ctsa and Glb1 and Galns and Neu1
   MetaNetX MNXR104230

24. Beta-N-acetylhexosaminidase, lysosomal (NACHEX5ly)
   Chondroitin sulfate C (GalNAc6S-GlcA), degradation product 4 + H2O => N-Acetyl-D-galactosamine + Chondroitin sulfate C (GalNAc6S-GlcA), degradation product 5  (lysosome)
   Genes: (Hexa and (LOC100756663 or LOC100756951 or LOC100766960)) or Hexa or LOC100756663 or LOC100756951 or LOC100766960
   MetaNetX MNXR101831

25. Degradation of proteoglycan linkage region, lysosomal (LINKDEG3ly)
   Chondroitin sulfate C (GalNAc6S-GlcA), degradation product 5 + 4 H2O => 2 D-Galactose + D-Glucuronate + H+ + Sulfate + D-Xylose  (lysosome)
   MetaNetX MNXR101073

26. N-acetylgalactosamine-6-sulfatase, lysosomal (S6TASE6ly)
   Chondroitin sulfate D (GlcNAc6S-GlcA2S), free chain + H2O <=> Chondroitin sulfate D (GlcNAc6S-GlcA2S), degradation product 1 + H+ + Sulfate  (lysosome)
   Genes: Ctsa and Glb1 and Galns and Neu1
   MetaNetX MNXR104231

27. Beta-N-acetylhexosaminidase, lysosomal (NACHEX6ly)
   Chondroitin sulfate D (GlcNAc6S-GlcA2S), degradation product 1 + H2O => N-Acetyl-D-galactosamine + Chondroitin sulfate D (GlcNAc6S-GlcA2S), degradation product 2  (lysosome)
   Genes: (Hexa and (LOC100756663 or LOC100756951 or LOC100766960)) or Hexa or LOC100756663 or LOC100756951 or LOC100766960
   MetaNetX MNXR101832

28. Glucuronate-2-sulfatase, lysosomal (S2TASE4ly)
   Chondroitin sulfate D (GlcNAc6S-GlcA2S), degradation product 2 + H2O => Chondroitin sulfate D (GlcNAc6S-GlcA2S), degradation product 3 + H+ + Sulfate  (lysosome)
   MetaNetX MNXR104162

29. Beta-glucuronidase, lysosomal (GLCAASE6ly)
   Chondroitin sulfate D (GlcNAc6S-GlcA2S), degradation product 3 + H2O => Chondroitin sulfate D (GlcNAc6S-GlcA2S), degradation product 4 + D-Glucuronate  (lysosome)
   Genes: Gusb
   MetaNetX MNXR100160

30. N-acetylgalactosamine-6-sulfatase, lysosomal (S6TASE7ly)
   Chondroitin sulfate D (GlcNAc6S-GlcA2S), degradation product 4 + H2O <=> Chondroitin sulfate D (GlcNAc6S-GlcA2S), degradation product 5 + H+ + Sulfate  (lysosome)
   Genes: Ctsa and Glb1 and Galns and Neu1
   MetaNetX MNXR104232

31. Beta-N-acetylhexosaminidase, lysosomal (NACHEX7ly)
   Chondroitin sulfate D (GlcNAc6S-GlcA2S), degradation product 5 + H2O => N-Acetyl-D-galactosamine + Chondroitin sulfate D (GlcNAc6S-GlcA2S), degradation product 6  (lysosome)
   Genes: (Hexa and (LOC100756663 or LOC100756951 or LOC100766960)) or Hexa or LOC100756663 or LOC100756951 or LOC100766960
   MetaNetX MNXR101833

32. Glucuronate-2-sulfatase, lysosomal (S2TASE5ly)
   Chondroitin sulfate D (GlcNAc6S-GlcA2S), degradation product 6 + H2O => Chondroitin sulfate C (GalNAc6S-GlcA), degradation product 5 + H+ + Sulfate  (lysosome)
   MetaNetX MNXR104163

33. Chondroitin sulfate B proteoglycan protease, lysosome (endosome) (CSBPASEly)
   Chondroitin sulfate B / dermatan sulfate (IdoA2S-GalNAc4S) proteoglycan + H2O => Protein-linked serine residue (glycosaminoglycan attachment site) + Chondroitin sulfate B / dermatan sulfate (IdoA2S-GalNAc4S), free chain  (lysosome)
   MetaNetX MNXR96922

34. Chondroitin sulfate C proteoglycan protease, lysosome (endosome) (CSCPASEly)
   Chondroitin sulfate C (GalNAc6S-GlcA) proteoglycan + H2O => Protein-linked serine residue (glycosaminoglycan attachment site) + Chondroitin sulfate C (GalNAc6S-GlcA), free chain  (lysosome)
   MetaNetX MNXR96923

35. Chondroitin sulfate D proteoglycan protease, lysosome (endosome) (CSDPASEly)
   Chondroitin sulfate D (GlcNAc6S-GlcA2S) proteoglycan + H2O => Protein-linked serine residue (glycosaminoglycan attachment site) + Chondroitin sulfate D (GlcNAc6S-GlcA2S), free chain  (lysosome)
   MetaNetX MNXR96924

36. Chondroitin sulfate E proteoglycan protease, lysosome (endosome) (CSEPASEly)
   Chondroitin sulfate E (GalNAc4,6diS-GlcA) proteoglycan + H2O => Protein-linked serine residue (glycosaminoglycan attachment site) + Chondroitin sulfate E (GalNAc4,6diS-GlcA), free chain  (lysosome)
   MetaNetX MNXR96925